Beta-D-fucosides (cpd22451) in ModelSEED biochemistry

formula C6H11O5R, charge 0; SMILES *O[C@@H]1O[C@H](C)[C@H](O)[C@H](O)[C@H]1O

Synonyms: a beta-D fucoside

MetaCyc Beta-D-fucosides

Consumed in:
- H2O + Beta-D-fucosides <=> beta-D-Fucose + RH (rxn17961, EC 3.2.1.38)
- H2O + Beta-D-fucosides <=> Alcohol + beta-D-Fucose (rxn40644, EC 3.2.1.38)